Kinase: EEF2K (eukaryotic elongation factor 2 kinase)
Species: Oryctolagus cuniculus
Database: PhosphoSitePlus kinase-substrate dataset
Notation: residue and position, then seven residues on each side, with modifiable residues in lower case

Substrates (1):
- EEF2 (eukaryotic translation elongation factor 2): T56 RAGEtRFtDtRKDEQ in GTP_EFTU (in vitro, human kinase); T53 ASARAGEtRFtDtRK in GTP_EFTU (in vitro, human kinase); T58 GEtRFtDtRKDEQER in GTP_EFTU (in vitro, human kinase)
